Curated chemical-gene interactions, Comparative Toxicogenomics Database
Organism: Rattus norvegicus

The compound results in increased activity of protein:
- Maoa, Maob (PMID 16087240)
- Casp3 (PMID 30481499)

The compound results in increased expression of mRNA:
- Bax, Casp3 (PMID 30481499)

The compound results in increased expression of protein:
- Casp12 (PMID 16087240)
- Cycs (PMID 30481499)

The compound results in decreased expression of mRNA:
- Bcl2 (PMID 30481499)

The compound results in increased expression of:
- Becn1 (PMID 22138567)

The compound results in increased expression of protein modified form:
- Casp3 (PMID 16087240)

Interactions in context:
- the compound results in decreased expression of and results in decreased secretion of APP protein modified form (PMID 20395307)
- Y 27632 inhibits the reaction [the compound results in decreased expression of and results in decreased secretion of APP protein modified form] (PMID 20395307)
- hyperforin inhibits the reaction [the compound results in increased expression of BAX mRNA] (PMID 30481499)
- hyperforin inhibits the reaction [the compound results in decreased expression of BCL2 mRNA] (PMID 30481499)
- hyperforin inhibits the reaction [the compound results in increased activity of CASP3 protein] (PMID 30481499)
- hyperforin inhibits the reaction [the compound results in increased expression of CASP3 mRNA] (PMID 30481499)
- hyperforin inhibits the reaction [the compound results in increased expression of CYCS protein] (PMID 30481499)

Effects on cell and tissue processes:
- Acetylcysteine inhibits the reaction [the compound results in increased cell death], in PC12 Cells (PMID 15930723)
- [the compound co-treated with Buthionine Sulfoximine] results in increased cell death, in PC12 Cells (PMID 15930723)
- the compound results in increased cell death, in PC12 Cells (PMID 15930723)
- the compound results in increased lipid oxidation, in PC12 Cells (PMID 30481499)
- [the compound results in increased lipid oxidation] which results in increased abundance of Malondialdehyde, in PC12 Cells (PMID 30481499)
- hyperforin inhibits the reaction [the compound results in increased lipid oxidation], in PC12 Cells (PMID 30481499)
- hyperforin inhibits the reaction [[the compound results in increased lipid oxidation] which results in increased abundance of Malondialdehyde], in PC12 Cells (PMID 30481499)
- the compound results in increased negative regulation of cell population proliferation, in PC12 Cells (PMID 30481499)
- hyperforin inhibits the reaction [the compound results in increased negative regulation of cell population proliferation], in PC12 Cells (PMID 30481499)
- the compound results in increased negative regulation of glutathione peroxidase activity, in PC12 Cells (PMID 30481499)
- hyperforin inhibits the reaction [the compound results in increased negative regulation of glutathione peroxidase activity], in PC12 Cells (PMID 30481499)
- the compound results in increased negative regulation of mitochondrial membrane potential, in PC12 Cells (PMID 30481499)
- hyperforin inhibits the reaction [the compound results in increased negative regulation of mitochondrial membrane potential], in PC12 Cells (PMID 30481499)
- the compound results in increased negative regulation of superoxide dismutase activity, in PC12 Cells (PMID 30481499)
- hyperforin inhibits the reaction [the compound results in increased negative regulation of superoxide dismutase activity], in PC12 Cells (PMID 30481499)
- the compound results in increased positive regulation of apoptotic process, in PC12 Cells (PMID 30481499)
- hyperforin inhibits the reaction [the compound results in increased positive regulation of apoptotic process], in PC12 Cells (PMID 30481499)
- the compound results in increased positive regulation of reactive oxygen species biosynthetic process, in PC12 Cells (PMID 30481499)
- hyperforin inhibits the reaction [the compound results in increased positive regulation of reactive oxygen species biosynthetic process], in PC12 Cells (PMID 30481499)

Compound: aluminum maltolate (MeSH C067527)
